# The Putative Beta Barrel Porin-3 (BBP3) Family (TC 9.B.155)

Transporter Classification Database family. Class 9: Incompletely Characterized Transport Systems; subclass 9.B: Putative transport proteins.

The BBP3 family is represented in Chlamydia and Proteobacteria. These proteins are of about 300 aas and have 8 - 10 probable beta strands. Limited sequence similarity was found between one member (9.B.155.1.3) and a member of the FadL family (1.B.9.1.1).